RHEA:55432: carnosic acid synthase

Enzyme classification: EC 1.14.14.61, carnosic acid synthase
Equation: 11-hydroxyferruginol + 3 reduced [NADPH--hemoprotein reductase] + 3 O2 = carnosate + 3 oxidized [NADPH--hemoprotein reductase] + 4 H2O + 4 H(+)
Left side:
- 11-hydroxyferruginol: CHEBI:138942; formula C20H30O2, charge 0; SMILES CC(C)c1cc2c(c(O)c1O)[C@@]1(C)CCCC(C)(C)[C@@H]1CC2
- 3 x reduced [NADPH--hemoprotein reductase]: GENERIC:11964; reactive part FMNH2 (CHEBI:57618)
- 3 x O2 [dioxygen]: CHEBI:15379; formula O2, charge 0; SMILES O=O
Right side:
- carnosate: CHEBI:138943; formula C20H27O4, charge -1; SMILES CC(C)c1cc2c(c(O)c1O)[C@@]1(C(=O)[O-])CCCC(C)(C)[C@@H]1CC2
- 3 x oxidized [NADPH--hemoprotein reductase]: GENERIC:11965; reactive part FMN (CHEBI:58210)
- 4 x H2O [water]: CHEBI:15377; formula H2O, charge 0; SMILES O
- 4 x H(+) [hydron]: CHEBI:15378; formula H, charge 1; SMILES [H+]
Reaction SMILES (left to right): [H][C@@]12CCC3=C(/C(O)=C(O)\C(C(C)C)=C/3)[C@@]1(C)CCCC2(C)C.CC1=C(C)C=C2C(=C1)NC1=C(NC(=O)NC1=O)N2C[C@H](O)[C@H](O)[C@H](O)COP(=O)([O-])[O-].CC1=C(C)C=C2C(=C1)NC1=C(NC(=O)NC1=O)N2C[C@H](O)[C@H](O)[C@H](O)COP(=O)([O-])[O-].CC1=C(C)C=C2C(=C1)NC1=C(NC(=O)NC1=O)N2C[C@H](O)[C@H](O)[C@H](O)COP(=O)([O-])[O-].O=O.O=O.O=O>>[H][C@@]12CCC3=C(C(O)=C(O)C(C(C)C)=C3)[C@@]1(C(=O)[O-])CCCC2(C)C.CC1=C(C)C=C2C(=C1)/N=C1/C(=O)[N-]C(=O)N=C1N2C[C@H](O)[C@H](O)[C@H](O)COP(=O)([O-])[O-].CC1=C(C)C=C2C(=C1)/N=C1/C(=O)[N-]C(=O)N=C1N2C[C@H](O)[C@H](O)[C@H](O)COP(=O)([O-])[O-].CC1=C(C)C=C2C(=C1)/N=C1/C(=O)[N-]C(=O)N=C1N2C[C@H](O)[C@H](O)[C@H](O)COP(=O)([O-])[O-].[H]O[H].[H]O[H].[H]O[H].[H]O[H].[H+].[H+].[H+].[H+]
Status: approved, chemically balanced.
Cross-references: MetaCyc RXN-18881; KEGG R11973

Enzymes curated in Swiss-Prot (4 proteins, 3 organisms):
- Salvia pomifera (Apple sage): CYP76AK6, Carnosic acid synthase (A0A0S1TPC7; physiological direction left-to-right; experimental; PMID:26976595)
- Salvia rosmarinus (Rosemary) (Rosmarinus officinalis): CYP76AK7, Carnosic acid synthase (A0A1D8QMD2; physiological direction left-to-right; by similarity); CYP76AK8, Carnosic acid synthase (A0A1D8QMG4; physiological direction left-to-right; experimental; PMID:26976595)
- Salvia fruticosa (Greek sage): CYP76AK6, Carnosic acid synthase (A0A1D8QMD1; physiological direction left-to-right; by similarity)

Literature: PMID:26976595, PMID:27703160
